Relations of Homo sapiens KRTAP10-7 in Comparative Toxicogenomics Database, through Pathway Commons
Gene-to-gene relations here were derived automatically, often by joining two papers through a shared chemical. They need not mean that one gene acts on the other.

KRTAP10-7 is affected by CGP 52608 [PMID 28238834]; Resveratrol [PMID 23557933]; benzo[a]pyrene [PMID 27901495]; butanal [PMID 26079696]; valproic acid [PMID 29154799].
KRTAP10-7 is in a complex with RORA.